MK-9(H2 (cpd25870) in ModelSEED biochemistry

formula C56H82O2, charge 0, mass 786.0; SMILES CC(C)=CCC/C(C)=C/CC/C(C)=C/CC/C(C)=C/CC/C(C)=C/CC/C(C)=C/CC/C(C)=C/CCC(C)CCC/C(C)=C/CC1=C(C)C(=O)c2ccccc2C1=O; InChIKey SJOKRFJLUXNKIK-ISIUCFNPSA-N

Synonyms: 2-methyl-3-[(2E,10E,14E,18E,22E,26E,30E,33E)-3,7,11,15,19,23,27,31,35-nonamethylhexatriaconta-2,10,14,18,22,26,30,33-octaen-1-yl]naphthalene-1,4-dione; Dihydromenaquinone-9; II-dihydromenaquinone-9; MK-9 DH-2; MK-9(H2); MK-9(II-H2); beta-dihydromenaquinone-9; dihydromenaquinone-9

MetaCyc CPD-9849; ChEBI 134607

Formed in:
- MK-9 + Donor-H2 <=> Acceptor + MK-9(H2 (rxn44886, EC 1.3.99.38)
- 2 H+ + MK-9 + Donor-H2 <=> MK-9(H2 + Sulfur-Acceptors (rxn53223)
Consumed in:
- NADPH + MK-9(H2 <=> NADP + H+ + MKH2-9 (rxn36814, EC 1.6.5.2)
- NADH + MK-9(H2 <=> NAD + H+ + MKH2-9 (rxn36815, EC 1.6.5.2)
- O2 + 2 H+ + MK-9(H2 + 2 Reduced-ferredoxins <=> H2O + 2 Oxidized-ferredoxins + omega-hydroxy-MK-9 DH-2 (rxn47060, EC 1.14.15.27)
- O2 + 2 H+ + MK-9(H2 + 2 reduced [2Fe-2S]-[ferredoxin] <=> H2O + omega-hydroxy-MK-9 DH-2 + 2 oxidized [2Fe-2S]-[ferredoxin] (rxn54139)